Paqr5, progestin and adipoQ receptor family member V (Macaca mulatta)

Lipid-related gene in the LIPID MAPS Proteome Database (LMP013390). Gene ID 315741. UniProt Q5PQT5.

Synonyms: Pmrgamma; RGD1311259;
Alternate names: membrane progestin receptor gamma; progestin membrane receptor gamma;
Map Location: 8q24